microRNA 503
KEGG ortholog K16991
Symbol: MIR503

Functional classification:
KEGG Orthology (KO) > Brite Hierarchies > RNA family > Non-coding RNAs
Non-coding RNAs > Small non-coding RNA > Micro RNA

Genes in model organisms:
Homo sapiens (human): MIR503
Mus musculus (house mouse): Mir503
Rattus norvegicus (rat): Mir503

References:
Finnerty JR et al. The miR-15/107 group of microRNA genes: evolutionary biology, cellular functions, and roles in human diseases. J Mol Biol 402:491-509 (2010) PMID:20678503
